A cross-talk between inflammatory pathways and RNA silencing machinery in hepatocytes in the pathogenesis of obesity
RNAs and RNA-Binding Proteins in Immuno-Metabolic Homeostasis and Diseases. Esam S. B. Salem, et al. Front Cardiovasc Med. 2019;6:106. PMC6710452, F5

A cross-talk between inflammatory pathways and RNA silencing machinery in hepatocytes in the pathogenesis of obesity. Biological interaction between inflammatory signaling pathway and protein translation regulation via PKR within the hepatocyte in metabolic stress responses. PKR is activated by lipid-mediated stress within obese metabolic tissues and induces concordant inflammatory responses, in which endogenous dsRNAs mediate PKR activation. Upon activation, PKR forms an inflammatory protein complex, using TRBP, Dicer, and RNA-induced silencing complex (RISC), which leads to protein translation suppression via phosphorylation of elf2α and enhances inflammation via activation of JNK pathway. Ago2-mediated RNA silencing that regulates protein translation also plays a critical role in disputing metabolic homeostasis in the pathogenesis of obesity.
